MNXR153296: proline--tRNA ligase

Reaction: diphosphate (MNXM11) + AMP (MNXM728294) + L-Cysteinyl-tRNA(Cys) (MNXM729659) = a tRNACys (MNXM162355) + ATP (MNXM3) + L-cysteine (MNXM738068)
Not balanced or not checked.
EC numbers: 6.1.1.15 (proline--tRNA ligase); 6.1.1.16 (cysteine--tRNA ligase)

The same reaction in each source database:
- SABIO-RK 405: ATP + L-Cysteine + tRNA(Cys) = Diphosphate + AMP + L-Cysteinyl-tRNA(Cys)
